Regulon: Med regulon
Species: Bacillus subtilis 168
Database: DBTBS 4.1
Description: disruption leads to significant decrease of comK, expression; function downstream from mecA in comK, activation; putative lipoprotein; no effect on competence
Regulator gene: positive regulator of comK
Positions: relative to the transcription start

Activated targets (1):
- comK, competence transcription factor (CTF): SigA promoter, Ogura M, et al. (1997): DP
